Automatic matches of the figure's words to Homo sapiens gene names (unchecked): KRAS, MTOR, ALDH1L1

Caption: KRAS promotes glycolysis, protein and lipid synthesis and one carbon pathway []. Induction of ALDH1L1 by KRAS promotes the one-carbon pathway in NSCLC. Gossypol and phenformin reduces NADH and ATP production, respectively.
Paper: The Combination of Loss of ALDH1L1 Function and Phenformin Treatment Decreases Tumor Growth in KRAS-Driven Lung Cancer. Seon-Hyeong Lee, et al. Cancers (Basel). 2020 Jun;12(6):1382. PMC7352727, F7
Pathway figure: KRAS promotes glycolysis, protein and lipid synthesis and one carbon pathway
